Complex: TBCD-tubulin(alpha)-tubulin(beta) complex
Species: Homo sapiens
Database: CORUM
Description: Since the authors did not specify tubulin-alpha and tubulin-beta, we used Tubulin alpha-1A chain (Q71U36) and Tubulin beta chain (P07437).
Functions: microtubule cytoskeleton organization
Cell line: HEK293T cells
Purification: molecular sieving; blue native page
Reference: PMID 28126905

Subunits (3):
- TBCD (tubulin folding cofactor D): Tubulin-specific chaperone D
- TUBA1A (tubulin alpha 1a): Tubulin alpha-1A chain
- TUBB (tubulin beta class I): Tubulin beta chain
